MNXR95143: Acyl-[acyl-carrier-protein] synthetase (n-C16:1)

Reaction: (9Z)-hexadecenoate + ATP + acyl carrier protein = diphosphate + AMP + Cis-hexadec-9-enoyl-[acyl-carrier protein] (n-C16:1)
Not balanced or not checked.

The same reaction in each source database:
- BiGG AACPS4 (Acyl-[acyl-carrier-protein] synthetase (n-C16:1)): AMP C10H12N5O7P + Cis-hexadec-9-enoyl-[acyl-carrier protein] (n-C16:1) + Diphosphate = Acyl carrier protein + ATP C10H12N5O13P3 + Hexadecenoate (n-C16:1)
- BiGG AACPS4_1 (Long-chain-fatty-acid-[acyl-carrier-protein] ligase (16:1(9Z))): AMP C10H12N5O7P + H+ + Cis-hexadec-9-enoyl-[acyl-carrier protein] (n-C16:1) + Diphosphate = Acyl carrier protein + ATP C10H12N5O13P3 + Hexadecenoate (n-C16:1)
